3-azibutanol
Homo sapiens, Comparative Toxicogenomics Database, MeSH C526209

Interactions in context:
- 3-azibutanol binds to and results in decreased activity of L1CAM protein (PMID 18165316)
